MNXR155245: CDP-choline: diacylglycerol choline phosphotransferase (20:5(5Z,8Z,11Z,14Z,17Z)/20:5(5Z,8Z,11Z,14Z,17Z))

Reaction: 1,2-Diacyl-sn-glycerol(20:5(5Z,8Z,11Z,14Z,17Z)/20:5(5Z,8Z,11Z,14Z,17Z)) (MNXM1091561) + CDP-choline (MNXM1103046) = Phosphatidylcholine(20:5(5Z,8Z,11Z,14Z,17Z)/20:5(5Z,8Z,11Z,14Z,17Z)) (MNXM1093792) + CMP (MNXM1103302)
Not balanced or not checked.
Compounds:
- 1,2-Diacyl-sn-glycerol(20:5(5Z,8Z,11Z,14Z,17Z)/20:5(5Z,8Z,11Z,14Z,17Z)) (MNXM1091561; biggM:12dgr205n3)
- CDP-choline (MNXM1103046; chebi:58779), C14H25N4O11P2, charge -1, SMILES C[N+](C)(C)CCOP(=O)([O-])OP(=O)([O-])OC[C@H]1O[C@@H](N2C=CC(N)=NC2=O)[C@H](O)[C@@H]1O
- Phosphatidylcholine(20:5(5Z,8Z,11Z,14Z,17Z)/20:5(5Z,8Z,11Z,14Z,17Z)) (MNXM1093792; biggM:pc205n3)
- CMP (MNXM1103302; chebi:60377), C9H12N3O8P, charge -2, SMILES NC1=NC(=O)N([C@@H]2O[C@H](COP(=O)([O-])[O-])[C@@H](O)[C@H]2O)C=C1

The same reaction in each source database:
- BiGG CHOPT_EPA_EPA_c (CDP-choline: diacylglycerol choline phosphotransferase (20:5(5Z,8Z,11Z,14Z,17Z)/20:5(5Z,8Z,11Z,14Z,17Z))): CMP C9H12N3O8P + H+ + Phosphatidylcholine(20:5(5Z,8Z,11Z,14Z,17Z)/20:5(5Z,8Z,11Z,14Z,17Z)) = CDPcholine C14H25N4O11P2 + 1,2-Diacyl-sn-glycerol(20:5(5Z,8Z,11Z,14Z,17Z)/20:5(5Z,8Z,11Z,14Z,17Z))
